Insulin receptor binding kinetics: modeling and simulation studies (CellML model, repository ModelEngineering/ExplorerSB)

Publication: PMID 10882558

This CellML model runs in both OpenCell and COR and represents the divalent receptor model from the original published paper (equations 4-7). The units have been checked and they are consistent. In the absence of published initial conditions for x1-x4 arbitary values have been used. The simulation output from this model does not match the published paper.
ABSTRACT: Biological actions of insulin regulate glucose metabolism and other essential physiological functions. Binding of insulin to its cell surface receptor initiates signal transduction pathways that mediate cellular responses. Thus, it is of great interest to understand the mechanisms underlying insulin receptor binding kinetics. Interestingly, negative cooperative interactions are observed at high insulin concentrations while positive cooperativity may be present at low insulin concentrations. Clearly, insulin receptor binding kinetics cannot be simply explained by a classical bimolecular reaction. Mature insulin receptors have a dimeric structure capable of binding two molecules of insulin. The binding affinity of the receptor for the second insulin molecule is significantly lower than for the first bound insulin molecule. In addition, insulin receptor aggregation occurs in response to ligand binding and aggregation may also influence binding kinetics. In this study, we develop a mathematical model for insulin receptor binding kinetics that explicitly represents the divalent nature of the insulin receptor and incorporates receptor aggregation into the kinetic model. Model parameters are based upon published data where available. Computer simulations with our model are capable of reproducing both negative and positive cooperativity at the appropriate insulin concentrations. This model may be a useful tool for helping to understand the mechanisms underlying insulin receptor binding and the coupling of receptor binding to downstream signaling events.
The original paper reference is cited below:
Insulin receptor binding kinetics: modeling and simulation studies, Sumanas Wanant and Michael J. Quon, 2000, Journal of Theoretical Biology, 205, 355-364. PubMed ID: 10882558

Component insulin
  values: x1 = 1000 nanomolar
  d(x1)/dtime = k1_ * x3 - k1 * x1 * x2 + k2_ * x4 - k2 * x1 * x3
  scatchard = (x3 + x4) / x1
Component unbound_receptor
  values: x2 = 0.1 nanomolar
  d(x2)/dtime = k1_ * x3 - k1 * x1 * x2
Component single_bound_receptor
  values: x3 = 0 nanomolar
  d(x3)/dtime = k1 * x1 * x2 - k1_ * x3 + k2_ * x4 - k2 * x1 * x3
Component double_bound_receptor
  values: x4 = 0 nanomolar
  d(x4)/dtime = k2 * x1 * x3 - k2_ * x4
Component rate_constants
  values: k1 = 1e+06 second order rate constant, k1_ = 0.0004 first order rate constant, k2 = 1e+06 second order rate constant, k2_ = 0.04 first order rate constant